Drug: Itasetron hydrochloride hydrate (JAN)
KEGG drug D09749

## Properties
  Formula: C16H20N4O2. HCl. H2O
  Exact mass: 354.1459
  Mol weight: 354.8318

## Efficacy
  Anti-emetic, Serotonin 5-HT3 receptor antagonist

## Pathways of the targets
  Serotonergic synapse (hsa04726)

## Class
  Gastrointestinal agent
  DG01489  5-HT3-receptor antagonist
  DG01762  Antiemetic

## Classification
  Drug groups > Gastrointestinal agent > DG01489  5-HT3-receptor antagonist > DG01240  Itasetron
  Drug groups > Gastrointestinal agent > DG01762  Antiemetic > DG01240  Itasetron
  Target-based classification of drugs > Ion channels > Ligand-gated ion channels > Serotonin > HTR3

## Comment
  Chemical structure group: DG01240

## Cross-references
  PubChem: 124490489
  LigandBox: D09749
